a holo [BryU acyl-carrier protein] (cpd48633) in ModelSEED biochemistry

formula C14H26N3O8PR2S, charge 0; SMILES *[NH2+][C@@H](COP(=O)([O-])OCC(C)(C)[C@@H](O)C(=O)NCCC(=O)NCCS)C(*)=O

MetaCyc BryU-ACP

Formed in:
- H2O + an acetyl-[BryU acyl-carrier protein] + a (5R,7R,8R)-5,7,8-trihydroxy-3-oxononanoyl-[BryA polyketide synthase] <=> H+ + a 3-acetyl-(3,5R,7R,8R)-3,5,7,8-tetrahydroxynonanoyl-[BryA polyketide synthase] + a holo [BryU acyl-carrier protein] (rxn57656)
- H2O + an acetyl-[BryU acyl-carrier protein] + a (5S,6E,11E,13S,15R,16R)-5,13,15,16-tetrahydroxy-11-(2-methoxy-2-oxoethylidene)-8,8-dimethyl-3,9-dioxoheptadec-6-enoyl-[BryB polyketide synthase] <=> H+ + a (6E,11E,13S,15R,16R)-3-acetyl-3,5,13,15,16-pentahydroxy-11-(2-methoxy-2-oxoethylidene)-8,8-dimethyl-9-oxoheptadec-6-enoyl-[BryB polyketide synthase] + a holo [BryU acyl-carrier protein] (rxn58155)
Consumed in:
- Malonyl-CoA + a holo [BryU acyl-carrier protein] <=> CoA (rxn57374)